DNTTIP2 (deoxynucleotidyltransferase, terminal, interacting protein 2)
Signalling relations curated in SPIKE. Organism: Homo sapiens.

- Upstream: MYC activates (+) DNTTIP2 by transcription regulation. MYC putative target genes [Zeller 2006, PMID 17093053]
- Upstream: ATM regulates (effect not stated) DNTTIP2 by phosphorylation [Bennetzen 2010, PMID 20164059]
- Interacts with: ESR2 [PMID 15047147]; PPARG [PMID 15047147]